Atraton
KEGG compound C19098

[Properties]
Formula: C9H17N5O
Exact mass: 211.1433
Mol weight: 211.2642

[Classification]
Pesticides > Obsolete pesticides > Herbicides > Triazine herbicides

[Cross-references]
CAS: 1610-17-9
PubChem: 124489770
ChEBI: 82220
PDB-CCD: AOO[PDBj]
